N,N-Diallyl-5-methoxytryptamine
KEGG compound C22723
Also called: 5-MeO-DALT

Properties:
Formula: C17H22N2O
Exact mass: 270.1732
Mol weight: 270.37

Classification:
Narcotics and psychotropics in Japan [br08308.html] > Narcotics by Cabinet Order Article 1 (163 substances)

Cross-references:
CAS: 928822-98-4
PubChem: 497620078
